MNXR103985: Prostaglandin-E Synthase

Reaction: prostaglandin E1 = prostaglandin H1
Mass and charge balanced.
Compounds:
- prostaglandin E1 (MNXM730388; chebi:57397), C20H33O5, charge -1, SMILES CCCCC[C@H](O)/C=C/[C@H]1[C@H](O)CC(=O)[C@@H]1CCCCCCC(=O)[O-]
- prostaglandin H1 (MNXM740264; chebi:90793), C20H33O5, charge -1, SMILES CCCCC[C@H](O)/C=C/[C@@H]1[C@@H](CCCCCCC(=O)[O-])[C@@H]2C[C@H]1OO2
EC numbers: 5.3.99.3 (prostaglandin-E synthase)

The same reaction in each source database:
- BiGG RE3587C (Prostaglandin-E Synthase): Prostaglandin E1 = Prostaglandin H1
- MetaCyc RXN-23454: prostaglandin H1 => prostaglandin E1
- Rhea 50436: prostaglandin H1 = prostaglandin E1
- VMH RE3587C: prostaglandin H1 => prostaglandin E1(1-)
- VMH RE3587N: prostaglandin H1 => prostaglandin E1(1-)
